Reactions of EC class 1.2.4 outside named pathways (BKMS-react)

1. 2-oxoglutarate + CoA + NADP+ = succinyl-CoA + CO2 + NADPH + H+
   enzyme: oxoglutarate dehydrogenase (succinyl-transferring) (EC 1.2.4.2)
   note: natural substrates
   ids: KEGG R00265; MetaCyc OXOGLUTARATE-DEHYDROGENASE-NADP+-RXN; SABIO-RK 770; BRENDA BR29411
2. 3-methyl-2-oxopentanoate + CoA + NAD+ = 2-methylbutanoyl-CoA + CO2 + NADH
   enzyme: 3-methyl-2-oxobutanoate dehydrogenase (2-methylpropanoyl-transferring) (EC 1.2.4.4)
   note: natural substrates
   ids: SABIO-RK 3001; BRENDA BS460095
3. 2-Oxoglutarate + Thiamin diphosphate <=> 3-Carboxy-1-hydroxypropyl-ThPP + CO2
   enzyme: oxoglutarate dehydrogenase (succinyl-transferring) (EC 1.2.4.2)
   note: 2-oxoglutarate dehydrogenase complex: oxoglutarate dehydrogenase (see R01700)   TPP-dependent enzymatic reaction (see R00621+R03316)   subsequently R03316; natural substrates, multi-step reaction
   ids: KEGG R00621; SABIO-RK 243
4. Pyruvate + Enzyme N6-(lipoyl)lysine <=> [Dihydrolipoyllysine-residue acetyltransferase] S-acetyldihydrolipoyllysine + CO2
   enzyme: pyruvate dehydrogenase (acetyl-transferring) (EC 1.2.4.1)
   note: pyruvate dehydrogenase complex: pyruvate dehydrogenase   a part of multi-step reaction (see R00209, R01699+R02569+R07618)   subsequently R02569   TPP-dependent enzyme (see R00014+R03270); natural substrates, protein
   ids: KEGG R01699
5. 2-Oxoglutarate + Enzyme N6-(lipoyl)lysine <=> [Dihydrolipoyllysine-residue succinyltransferase] S-succinyldihydrolipoyllysine + CO2
   enzyme: oxoglutarate dehydrogenase (succinyl-transferring) (EC 1.2.4.2)
   note: 2-oxoglutarate dehydrogenase complex: oxoglutarate dehydrogenase   a part of multi-step reaction (see R08549, R01700+R02570+R07618)   subsequently R02570   TPP-dependent enzyme (see R00621+R03316); natural substrates, protein
   ids: KEGG R01700
6. 3-Methyl-2-oxobutanoic acid + Enzyme N6-(lipoyl)lysine <=> [Dihydrolipoyllysine-residue (2-methylpropanoyl)transferase] S-(2-methylpropanoyl)dihydrolipoyllysine + CO2
   enzyme: 3-methyl-2-oxobutanoate dehydrogenase (2-methylpropanoyl-transferring) (EC 1.2.4.4)
   note: 3-methyl-2-oxobutanoate dehydrogenase complexes:3-methyl-2-oxobutanoate dehydrogenase   a part of multi-step reaction (see R01701+R02662+R07618, possibly identical to R01210)   subsequently R02662   TPP-dependent enzyme (see R07599+R07600); natural substrates, protein
   ids: KEGG R01701
7. 4-Methyl-2-oxopentanoate + Enzyme N6-(lipoyl)lysine <=> [Dihydrolipoyllysine-residue (2-methylpropanoyl)transferase] S-(3-methylbutanoyl)dihydrolipoyllysine + CO2
   enzyme: 3-methyl-2-oxobutanoate dehydrogenase (2-methylpropanoyl-transferring) (EC 1.2.4.4)
   note: 3-methyl-2-oxobutanoate dehydrogenase complexes:3-methyl-2-oxobutanoate dehydrogenase   a part of multi-step reaction (see R01702+R04097+R07618, possibly identical to R01651)   subsequently R04097   TPP-dependent enzyme (see R07601+R07602); natural substrates, protein
   ids: KEGG R01702
8. 2-Oxoadipate + Enzyme N6-(lipoyl)lysine <=> [Dihydrolipoyllysine-residue succinyltransferase] S-glutaryldihydrolipoyllysine + CO2
   enzyme: oxoglutarate dehydrogenase (succinyl-transferring) (EC 1.2.4.2)
   note: 2-oxoglutarate dehydrogenase complex:dihydrolipoyllysine-residue succinyltransferase   a part of multi-step reaction (see R01933, R01940+R02571+R07618)   subsequently R02571; natural substrates, protein
   ids: KEGG R01940
9. 3-Carboxy-1-hydroxypropyl-ThPP + Enzyme N6-(lipoyl)lysine <=> [Dihydrolipoyllysine-residue succinyltransferase] S-succinyldihydrolipoyllysine + Thiamin diphosphate
   enzyme: oxoglutarate dehydrogenase (succinyl-transferring) (EC 1.2.4.2)
   note: 2-oxoglutarate dehydrogenase complex: oxoglutarate dehydrogenase (see R01700)   TPP-dependent enzymatic reaction (see R00621+R03316)   following after R00621; natural substrates, multi-step reaction, protein
   ids: KEGG R03316
10. 2-Oxobutanoate + Thiamin diphosphate <=> 2-(alpha-Hydroxypropyl)thiamine diphosphate + CO2
   enzyme: 3-methyl-2-oxobutanoate dehydrogenase (2-methylpropanoyl-transferring) (EC 1.2.4.4)
   note: natural substrates, multi-step reaction
   ids: 
11. 2-(alpha-Hydroxypropyl)thiamine diphosphate + Enzyme N6-(lipoyl)lysine <=> Enzyme N6-(S-propyldihydrolipoyl)lysine + Thiamin diphosphate
   enzyme: 3-methyl-2-oxobutanoate dehydrogenase (2-methylpropanoyl-transferring) (EC 1.2.4.4)
   note: natural substrates, multi-step reaction
   ids: 
12. 4-methyl-2-oxopentanoate + [BCAA dehydrogenase E2 protein] N6-lipoyl-L-lysine + H+ = [apo BCAA dehydrogenase E2 protein] N6-S-[3-methylbutanoyl]dihydrolipoyl-L-lysine + CO2
   enzyme: 3-methyl-2-oxobutanoate dehydrogenase (2-methylpropanoyl-transferring) (EC 1.2.4.4)
   note: Contains thiamine diphosphate. It acts not only on |FRAME: 2-KETO-ISOVALERATE|, but also on |FRAME: 2K-4CH3-PENTANOATE| and |FRAME: 2-KETO-3-METHYL-VALERATE|, so that it acts on the 2-oxo acids that derive from the action of transaminases on valine, leucine and isoleucine. It is a component of the multienzyme 3-methyl-2-oxobutanoate dehydrogenase complex in which multiple copies of it are bound to a core of molecules of |FRAME: 2.3.1.168-RXN "EC 2.3.1.168, dihydrolipoyllysine-residue (2-methylpropanoyl)transferase"|, which also binds multiple copies of |FRAME: 1.8.1.4-RXN "EC 1.8.1.4, dihydrolipoyl dehydrogenase"|. It does not act on free lipoamide or lipoyllysine, but only on the lipoyllysine residue in |FRAME: 2.3.1.168-RXN "EC 2.3.1.168"|.; natural substrates, protein
   ids: MetaCyc KETOISOCAPROATE-RXN
13. (3S)-3-methyl-2-oxopentanoate + [BCAA dehydrogenase E2 protein] N6-lipoyl-L-lysine + H+ = [apo BCAA dehydrogenase E2 protein] N6-S-[2-methylbutanoyl]dihydrolipoyl-L-lysine + CO2
   enzyme: 3-methyl-2-oxobutanoate dehydrogenase (2-methylpropanoyl-transferring) (EC 1.2.4.4)
   note: Contains thiamine diphosphate. It acts not only on |FRAME: 2-KETO-ISOVALERATE|, but also on |FRAME: 2K-4CH3-PENTANOATE| and |FRAME: 2-KETO-3-METHYL-VALERATE|, so that it acts on the 2-oxo acids that derive from the action of transaminases on valine, leucine and isoleucine. It is a component of the multienzyme 3-methyl-2-oxobutanoate dehydrogenase complex in which multiple copies of it are bound to a core of molecules of |FRAME: 2.3.1.168-RXN "EC 2.3.1.168, dihydrolipoyllysine-residue (2-methylpropanoyl)transferase"|, which also binds multiple copies of |FRAME: 1.8.1.4-RXN "EC 1.8.1.4, dihydrolipoyl dehydrogenase"|. It does not act on free lipoamide or lipoyllysine, but only on the lipoyllysine residue in |FRAME: 2.3.1.168-RXN "EC 2.3.1.168"|.; natural substrates, protein
   ids: MetaCyc METHYLVALERATE-RXN
14. pyruvate + lipoamide = S-acetyldihydrolipoamide + CO2
   enzyme: pyruvate dehydrogenase (acetyl-transferring) (EC 1.2.4.1)
   note: natural substrates
   ids: BRENDA BS231856
15. 2-oxoglutarate + [dihydrolipoyllysine-residue succinyltransferase] lipoyllysine = [dihydrolipoyllysine-residue succinyltransferase] S-succinyldihydrolipoyllysine + CO2
   enzyme: oxoglutarate dehydrogenase (succinyl-transferring) (EC 1.2.4.2)
   note: natural substrates, protein
   ids: BRENDA BR33750
16. 2-oxoglutarate + lipoamide = S-succinyldihydrolipoamide + CO2
   enzyme: oxoglutarate dehydrogenase (succinyl-transferring) (EC 1.2.4.2)
   note: natural substrates
   ids: BRENDA BS231862
17. 2-oxo-isocaproate + [dihydrolipoyllysine-residue (2-methylpropanoyl)transferase] lipoyllysine = [dihydrolipoyllysine-residue (2-methylpropanoyl)transferase] S-(2-methylbutanoyl)dihydrolipoyllysine + CO2
   enzyme: 3-methyl-2-oxobutanoate dehydrogenase (2-methylpropanoyl-transferring) (EC 1.2.4.4)
   note: natural substrates, protein
   ids: BRENDA BS413189
18. 3-methyl-2-oxobutanoate + [dihydrolipoyllysine-residue (2-methylpropanoyl)transferase] lipoyllysine = [dihydrolipoyllysine-residue (2-methylpropanoyl)transferase] S-(2-methylpropanoyl)dihydrolipoyllysine + CO2 + 2 H+
   enzyme: 3-methyl-2-oxobutanoate dehydrogenase (2-methylpropanoyl-transferring) (EC 1.2.4.4)
   note: natural substrates, protein
   ids: BRENDA BR33751